Relations of Homo sapiens PPBPP2 in Comparative Toxicogenomics Database, through Pathway Commons

PPBPP2 is affected by 17beta-hydroxy-5alpha-androstan-3-one [PMID 18007998]; S-(1,2-dichlorovinyl)-L-cysteine [PMID 35811015]; benzo[a]pyrene [PMID 27901495]; lipopolysaccharide [PMID 35811015]; malathion [PMID 37047231]; valproic acid [PMID 29154799].